IL28B: innate immunity interactions
Curated in InnateDB. Organism: Homo sapiens.

- IL28B interacts with IRF3 (physical association; IL28B dna). affinity chromatography technology, dendritic cell, monocyte-derived dendritic cell, PMID 17785777
- IL28B interacts with NFKB2 (physical association; IL28B dna). affinity chromatography technology, dendritic cell, monocyte-derived dendritic cell, PMID 17785777
- IL28B interacts with POLR2F (transcriptional regulation; IL28B rna). chromatin immunoprecipitation assay, lymphocyte, Burkitt lymphoma cell line, PMID 23994473
- IL28B interacts with RELA (physical association; IL28B dna). affinity chromatography technology, dendritic cell, monocyte-derived dendritic cell, PMID 17785777
- IL28B interacts with RELB (physical association; IL28B dna). affinity chromatography technology, dendritic cell, monocyte-derived dendritic cell, PMID 17785777
- IRF1 interacts with IL28B (physical association; IRF1 dna, IL28B dna). affinity chromatography technology, dendritic cell, monocyte-derived dendritic cell, PMID 17785777
- IRF7 interacts with IL28B (physical association; IRF7 dna, IL28B dna). affinity chromatography technology, dendritic cell, monocyte-derived dendritic cell, PMID 17785777
- IRF8 interacts with IL28B (physical association; IRF8 dna, IL28B dna). affinity chromatography technology, dendritic cell, monocyte-derived dendritic cell, PMID 17785777
- MIR208B interacts with IL28B (transcriptional regulation; MIR208B rna, IL28B rna). coimmunoprecipitation, hepatocyte, hepatoma cell line, PMID 24241692
- MIR499A interacts with IL28B (transcriptional regulation; MIR499A rna, IL28B rna). coimmunoprecipitation, hepatocyte, hepatoma cell line, PMID 24241692
- NFKB1 interacts with IL28B (physical association; IL28B dna). affinity chromatography technology, dendritic cell, monocyte-derived dendritic cell, PMID 17785777